MNXR194653: reaction in the MetaNetX namespace

Reaction: (4E,8E)-10-(4-hydroxy-6-methoxy-7-methyl-3-oxo-1,3-dihydro-2-benzofuran-5-yl)-4,8-dimethyldeca-4,8-dienoate (MNXM1128687) + ATP (MNXM3) + CoA (MNXM727276) = (4E,8E)-10-(4-hydroxy-6-methoxy-7-methyl-3-oxo-1,3-dihydro-2-benzofuran-5-yl)-4,8-dimethyldeca-4,8-dienoyl-CoA (MNXM1128726) + diphosphate (MNXM11) + AMP (MNXM728294)
Mass and charge balanced.
Compounds:
- (4E,8E)-10-(4-hydroxy-6-methoxy-7-methyl-3-oxo-1,3-dihydro-2-benzofuran-5-yl)-4,8-dimethyldeca-4,8-dienoate (MNXM1128687; chebi:167390), C22H27O6, charge -1, SMILES COC1=C(C/C=C(\C)CC/C=C(\C)CCC(=O)[O-])C(O)=C2C(=O)OCC2=C1C
- ATP (MNXM3; chebi:30616), C10H12N5O13P3, charge -4, SMILES NC1=NC=NC2=C1N=CN2[C@@H]1O[C@H](COP(=O)([O-])OP(=O)([O-])OP(=O)([O-])[O-])[C@@H](O)[C@H]1O
- CoA (MNXM727276; chebi:57287), C21H32N7O16P3S, charge -4, SMILES CC(C)(COP(=O)([O-])OP(=O)([O-])OC[C@H]1O[C@@H](N2C=NC3=C2N=CN=C3N)[C@H](O)[C@@H]1OP(=O)([O-])[O-])[C@@H](O)C(=O)NCCC(=O)NCCS
- (4E,8E)-10-(4-hydroxy-6-methoxy-7-methyl-3-oxo-1,3-dihydro-2-benzofuran-5-yl)-4,8-dimethyldeca-4,8-dienoyl-CoA (MNXM1128726; chebi:167446), C43H58N7O21P3S, charge -4, SMILES COC1=C(C/C=C(\C)CC/C=C(\C)CCC(=O)SCCNC(=O)CCNC(=O)[C@H](O)C(C)(C)COP(=O)([O-])OP(=O)([O-])OC[C@H]2O[C@@H](N3C=NC4=C3N=CN=C4N)[C@H](O)[C@@H]2OP(=O)([O-])[O-])C(O)=C2C(=O)OCC2=C1C
- diphosphate (MNXM11; chebi:33019), HO7P2, charge -3, SMILES [H]OP(=O)([O-])OP(=O)([O-])[O-]
- AMP (MNXM728294; chebi:456215), C10H12N5O7P, charge -2, SMILES NC1=NC=NC2=C1N=CN2[C@@H]1O[C@H](COP(=O)([O-])[O-])[C@@H](O)[C@H]1O

The same reaction in each source database:
- Rhea 66700: (4E,8E)-10-(4-hydroxy-6-methoxy-7-methyl-3-oxo-1,3-dihydro-2-benzofuran-5-yl)-4,8-dimethyldeca-4,8-dienoate + ATP + CoA = (4E,8E)-10-(4-hydroxy-6-methoxy-7-methyl-3-oxo-1,3-dihydro-2-benzofuran-5-yl)-4,8-dimethyldeca-4,8-dienoyl-CoA + AMP + diphosphate
